a 3-oxotetradecanoyl-[acp domain within a fatty acid synthase] (cpd48497) in ModelSEED biochemistry

formula C28H50N3O10PR2S, charge 0; SMILES *[NH2+][C@@H](COP(=O)([O-])OCC(C)(C)[C@@H](O)C(=O)NCCC(=O)NCCSC(=O)CC(=O)CCCCCCCCCCC)C(*)=O

MetaCyc 3-oxo-myristoyl-TYPE-I-FAS-ACPs

Formed in:
- H+ + Malonyl-CoA + a dodecanoyl-[acp domain within a fatty acid synthase] <=> CoA + CO2 + a 3-oxotetradecanoyl-[acp domain within a fatty acid synthase] (rxn57674)
- NADP + a (3R)-3-hydroxytetradecanoyl-[acp domain within a fatty acid synthase] <=> NADPH + H+ + a 3-oxotetradecanoyl-[acp domain within a fatty acid synthase] (rxn57957)